Pathway figure: Synthesis of the phenylalanine and tyrosine from the intermediate chorismate
Paper: A Three-Ring Circus: Metabolism of the Three Proteogenic Aromatic Amino Acids and Their Role in the Health of Plants and Animals. Anutthaman Parthasarathy, et al. Front Mol Biosci. 2018;5:29. PMC5897657, Figure 2

Caption: Synthesis of the phenylalanine and tyrosine from the intermediate chorismate. Animals do not have complete pathways for the three AAA, which are anabolized de novo only by bacteria, other microorganisms and plants. The starting point for all three AAA is the shikimate pathway (not shown) which generates the common intermediate chorismate. The pathways on the left involving the bifunctional enzyme chorismate mutase/prephenate dehydratase (PheA or TyrA) and tyrosine aminotransferase (TyrB) are found in bacteria, while the ones on the right (via arogenate) occur in plants that use the enzymes prephenate aminotransferase, arogenate dehydrogenase and arogenate dehydratase.
